Pathway figure: Rho/ROCK Pathway as a Therapeutic Target in Multiple Diseases
Paper: Rho/ROCK Pathway as a Therapeutic Target in Multiple Diseases. Zixiu Cheng, et al. Int J Drug Discov Pharm. 2025;4(3). PMC12687578, F2
Candidate Homo sapiens genes, from OCR of the figure and alias matching: LPA, RHO, ROCK1, ROCK2

Caption: Rho/ROCK pathway and diseases
